Organism: Leifsonia xyli subsp. xyli (strain CTCB07)

Member: tRNA (guanine-N(7)-)-methyltransferase, gene trmB (Lxx08920), UniProt Q6AFR0, EC 2.1.1.33
  guanosine(46) in tRNA + S-adenosyl-L-methionine = N(7)-methylguanosine(46) in tRNA + S-adenosyl-L-homocysteine [RHEA:42708]
  Function: Catalyzes the formation of N(7)-methylguanine at position 46 (m7G46) in tRNA.
  Evidence for the pathway: by sequence model

Pathway: N(7)-methylguanine-tRNA biosynthesis (trna modification) in Leifsonia xyli subsp. xyli (strain CTCB07).
